# GCC1
Organism: Homo sapiens
Identifier: Q96CN9
Protein name: GRIP and coiled-coil domain-containing protein 1

Regulation collected from pathway and interaction resources:
Signalling regulators without a cited paper, each acts on GCC1: ATM [SPIKE]
Binding partners, no direction known: AMOTL2 [HPRD, SPIKE; PMID 16189514, 16713569]; ATF4 [HuRI, InnateDB, IntAct; PMID 25416956, 32296183]; ATN1 [HPRD, SPIKE; PMID 16713569]; BIRC2 [HuRI, InnateDB, IntAct; PMID 25416956, 32296183]; CCDC85B [HPRD, SPIKE; PMID 16189514]; CEP57 [HuRI, IntAct; PMID 21516116, 25416956, 31515488]; CEP70 [HuRI, IntAct; PMID 25416956, 32296183]; COIL [HPRD, SPIKE; PMID 16713569]; CPSF7 [HPRD, SPIKE; PMID 16189514, 16713569]; FBF1 [HPRD, InnateDB, SPIKE; PMID 16189514]; GRIA1 [CA1, Cui2007, Wang; PMID 9069286]; GRIK1 [CA1, Cui2007, Wang; PMID 11891216, 12597860]; GRM7 [CA1, Cui2007, Wang; PMID 11891216]; KIAA1217 [HPRD, SPIKE; PMID 16189514, 16713569]; NINL [HPRD, SPIKE; PMID 16189514]; TRIM29 [HPRD, InnateDB, SPIKE; PMID 16189514, 16713569]; USHBP1 [HPRD, SPIKE; PMID 16189514, 16713569]

Intercellular roles and location: intracellular